# Chlormidazole hydrochloride
KEGG drug D07676
Also called: Unfungicid (TN)

[Properties]
Formula: C15H13ClN2. HCl
Exact mass: 292.0534
Mol weight: 293.19

[Efficacy]
Antifungal, Ergosterol biosynthesis inhibitor

[Targets]
sterol 14alpha-demethylase

[Pathways of the targets]
Steroid biosynthesis (ko00100)

[Interactions]
Drug interaction

[Class]
Antifungal
DG01883  Imidazole antifungal

[Classification]
Anatomical Therapeutic Chemical (ATC) classification > D DERMATOLOGICALS > D01 ANTIFUNGALS FOR DERMATOLOGICAL USE > D01A ANTIFUNGALS FOR TOPICAL USE > D01AC Imidazole and triazole derivatives > D01AC04 Chlormidazole
Drug groups > Antifungal > DG01883  Imidazole antifungal > DG00364  Chlormidazole
Antimicrobials > Antifungals > Ergosterol biosynthesis inhibitor > Imidazole

[Comment]
Imidazole derivative
ATC code: D01AC04
Chemical structure group: DG00364

[Cross-references]
CAS: 54118-67-1
PubChem: 51091978
LigandBox: D07676
